Reaction: 2 diphosphate + 2 S-geranylgeranyl-L-cysteine residue = PROT-CYS + 2 (2E,6E,10E)-geranylgeranyl diphosphate
Not balanced or not checked.

The same reaction in each source database:
- ModelSEED: 2 Geranylgeranyl diphosphate + PROT-CYS = 2 PPi + 2 S-GERANYLGERANYL-PROTEIN

Names: geranylgeranyl-diphosphate:protein-cysteine geranyltransferase; 2.5.1.60-RXN.c; GGTaseII; Rab geranylgeranyltransferase; RabGGTase; geranylgeranyl-diphosphate,geranylgeranyl-diphosphate:protein-cysteine geranyltransferase; protein geranylgeranyltransferase type II
EC numbers: 2.5.1.60 (protein geranylgeranyltransferase type II)
Source identifiers: ModelSEED rxn17647
MetaNetX MNXR174173
